Pathway figure: Schematic representation of the main pathways perturbed under different stresses as observed in the flux balance analysis (FBA) results
Paper: Rewiring of Metabolic Network in Mycobacterium tuberculosis During Adaptation to Different Stresses. Arshad Rizvi, et al. Front Microbiol. 2019;10:2417. PMC6828651, F4
Automatic matches of the figure's words to Homo sapiens gene names (unchecked): PCK2, SOD1, SOD2, SOD3

Caption: Schematic representation of the main pathways perturbed under different stresses as observed in the flux balance analysis (FBA) results. Up and down arrows beside the pathways’ name represent up-regulation and down-regulation respectively for that pathway. Arrow color code represents different stress conditions. Dashed arrows indicate multiple pathways between given two pathways. “★” shows maximum release of ammonia through asparaginase pathway under acid stress. PEPCK, phosphoenolpyruvate kinase; SOD, superoxide dismutase; KatG, catalase; METS, methionine synthase; METAT, methionine adenosyltransferase; CYTBD, cytochrome oxidase; ASN, aspargine; ASP, aspartate. Refer to for detail of reactions involved in the perturbed pathways. We have not included iron stress in this figure since there were no substantial changes observed.
